FR 180204
Homo sapiens, Comparative Toxicogenomics Database, MeSH C505241

FR 180204 results in decreased phosphorylation of protein:
- MAPK1, MAPK3, STAT3 (PMID 33030807)

FR 180204 results in increased expression of protein:
- NFKBIA (PMID 33030807)

Interactions in context:
- FR 180204 promotes the reaction [1,4-naphthoquinone analog results in decreased expression of BCL2 protein] (PMID 30871965)
- FR 180204 promotes the reaction [1,4-naphthoquinone analog results in increased cleavage of CASP3 protein] (PMID 30871965)
- FR 180204 promotes the reaction [1,2,5,8-tetrahydroxy anthraquinone results in decreased phosphorylation of MAPK1 protein] (PMID 33030807)
- FR 180204 promotes the reaction [1,4-naphthoquinone analog results in decreased phosphorylation of MAPK1 protein] (PMID 30871965)
- FR 180204 promotes the reaction [1,2,5,8-tetrahydroxy anthraquinone results in decreased phosphorylation of MAPK3 protein] (PMID 33030807)
- FR 180204 promotes the reaction [1,4-naphthoquinone analog results in decreased phosphorylation of MAPK3 protein] (PMID 30871965)
- FR 180204 promotes the reaction [1,2,5,8-tetrahydroxy anthraquinone results in increased expression of NFKBIA protein] (PMID 33030807)
- FR 180204 promotes the reaction [1,4-naphthoquinone analog results in increased cleavage of PARP1 protein] (PMID 30871965)
- FR 180204 promotes the reaction [1,2,5,8-tetrahydroxy anthraquinone results in decreased phosphorylation of STAT3 protein] (PMID 33030807)
- FR 180204 promotes the reaction [1,4-naphthoquinone analog results in decreased phosphorylation of STAT3 protein] (PMID 30871965)
